Thermodynamics of the reactions of phenylalanine-tRNA ligase (EC 6.1.1.20), NIST TECRDB

ATP(aq) + L-phenylalanine(aq) + tRNA-Phe(aq) = AMP(aq) + pyrophosphate(aq) + L-phenylalanyl-tRNA-Phe(aq)
  06AIR2 Method: radioactivity.
  - K' 1.38, T 303.15 K, pH 7.4, pMg 2.22, rating A
  - K' 1.01, T 303.15 K, pH 7.4, pMg 2.7, rating A
  - K' 1.17, T 303.15 K, pH 7.4, pMg 2.52, rating A
  - K' 0.96, T 303.15 K, pH 7.4, pMg 3, rating A
  - K' 2.49, T 303.15 K, pH 7.4, pMg 1.74, rating A
  - K' 1.04, T 303.15 K, pH 7.4, pMg 2.7, rating A
  - K' 2.04, T 303.15 K, pH 7.4, pMg 1.85, rating A
  - K' 1.74, T 303.15 K, pH 7.4, pMg 2, rating A
  - K' 1.41, T 303.15 K, pH 7.4, pMg 2.22, rating A
  - K' 2.41, T 303.15 K, pH 7.4, pMg 1.74, rating A
  - K' 1.75, T 303.15 K, pH 7.4, pMg 2, rating A
  - K' 2.25, T 303.15 K, pH 7.4, pMg 1.85, rating A
  - K' 0.87, T 303.15 K, pH 7.4, pMg 3, rating A